Xanthoxin (cpd09439) in ModelSEED biochemistry

formula C15H22O3, charge 0, mass 250.0; SMILES CC(=C/C=O)/C=C/[C@@]12O[C@]1(C)C[C@@H](O)CC2(C)C; InChIKey ZTALKMXOHWQNIA-TVBSHJCBSA-N

Synonyms: (2Z,4E)-5-[(1S,4S,6R)-4-hydroxy-2,2,6-trimethyl-7-oxabicyclo[4.1.0]hept-1-yl]-3-methylpenta-2,4-dienal; 2-cis,4-trans-xanthoxin; 2-cis,4-trans-Xanthoxin

KEGG C13453; MetaCyc CPD-7279; ChEBI 32304

Formed in:
- O2 + 9'-cis-Neoxanthin => Xanthoxin + C25-Allenic-apo-aldehyde (rxn04761, EC 1.13.11.51)
- O2 + 9-cis-Violaxanthin => Xanthoxin + C25-Epoxy-apo-aldehyde (rxn04762, EC 1.13.11.51)
- O2 + 9-cis-Epoxycarotenoid <=> Xanthoxin + 12'-apo-Carotenal (rxn16526, EC 1.13.11.51)
- O2 + 9-cis-Epoxycarotenoids <=> Xanthoxin + 12-apo-Carotenals (rxn24539, EC 1.13.11.51)
- O2 + 9'-cis-Neoxanthin <=> Xanthoxin + (3S,5R,6R)-5,6-dihydroxy-6,7-didehydro-5,6-dihydro-12'-apo-beta-caroten-12'-al (rxn28378, EC 1.13.11.51)
- Xanthoxin [inside] <=> Xanthoxin [outside] (rxn32716)
- O2 + a 9-cis-epoxycarotenoid <=> Xanthoxin + a 12'-apo-carotenal (rxn49537)
Consumed in:
- NAD + Xanthoxin <=> NADH + H+ + Abscisic aldehyde (rxn04763, EC 1.1.1.288)
- Xanthoxin => Xanthoxic acid (rxn04764)
- Xanthoxin <=> 2 H+ + Abscisic aldehyde (rxn30881)
- H2O + Xanthoxin => 3 H+ + Xanthoxic acid (rxn31775)